Complex: Agtr1-Tyk2 complex
Organism: Rattus norvegicus
Source: CORUM 5.0

Subunits:
1. Agtr1
2. Tyk2